# Plasmodium falciparum phosphatidylinositol 4-kinase beta
Class: protein
Family: Kinases (Plasmodium spp.)

Ligands:
CHMFL-PI4K-127 (inhibitor, inhibition; pIC50 9.1; plasmodium falciparum; PMID 31911293)
NCATS-SM3710 (inhibitor, inhibition; pIC50 8.7; plasmodium falciparum; PMID 33073193)
CHMFL-PI4K-127 (pEC50 7.5; plasmodium falciparum dd2; SYBR Green I assay; PMID 31911293)
CHMFL-PI4K-127 (pEC50 7.6; plasmodium falciparum 3d7; SYBR Green I assay; PMID 31911293)
KDU691 (pIC50 7.4; plasmodium yoelii; Sporozoite hepatocyte invasion assay; PMID 24284631)
KDU691 (pIC50 6.7; plasmodium cynomolgi; P. cynomolgi infected primary rhesus hepatocyte assay to assess activity against hypnozoites; PMID 24284631)
KDU691 (pIC50 6.7; plasmodium falciparum nf54; Parasite lactate dehydrogenase (pLDH) assay; PMID 24284631)
KDU691 (pIC50 7.5; plasmodium falciparum; SYBR Green assay; PMID 24284631)
MMV024101 (pIC50 6.3; plasmodium falciparum nf54; Parasite lactate dehydrogenase (pLDH ) assay; PMID 29889526)
MMV048 (binding; pKd 6.5; plasmodium falciparum; PMID 28446690)
MMV048 (binding; pKd 7.0; plasmodium falciparum; PMID 28446690)
MMV048 (pIC50 7.6; plasmodium falciparum nf54; [3H]-hypoxanthine incorporation assay; PMID 28446690)
MMV048 (pIC50 5.0; plasmodium cynomolgi; P. cynomolgi assay to assess elimination of hypnozoites (potential as a radical cure); PMID 28446690)
MMV048 (pIC50 6.8; plasmodium falciparum nf54; Parasite late stage (IV-V) gametocyte assay using luciferase reporter line; PMID 28446690)
MMV048 (pIC50 6.9; plasmodium falciparum; Indirect SMFA; PMID 28446690)
MMV048 (pIC50 7.2; plasmodium cynomolgi; P. cynomolgi assay to assess inhibition of liver stage development (prophylactic activity); PMID 28446690)
MMV048 (pIC50 6.6; plasmodium falciparum nf54; Parasite late stage (IV-V) gametocyte assay: parasitic lactate dehydrogenase (pLDH) assay; PMID 28446690)
MMV048 (pIC50 6.7; plasmodium falciparum nf54; Parasite early stage (I-III) gametocyte assay using luciferase reporter line; PMID 28446690)
NCATS-SM3710 (pEC50 8.2; plasmodium falciparum; Viability measured using MitoProbe DiIC1(5) staining and flow cytometry; PMID 33073193)
NCATS-SM3710 (pEC50 9.4; plasmodium falciparum nf54; Viability measured using MitoProbe DiIC1(5) staining and flow cytometry; PMID 33073193)
UCT943 (pIC50 8.3; plasmodium falciparum d6; [3H]-hypoxanthine incorporation; PMID 29941635)
UCT943 (pIC50 8.3; plasmodium falciparum nf54; [3H]-hypoxanthine incorporation; PMID 29941635)
UCT943 (pIC50 8.4; plasmodium falciparum 7g8; [3H]-hypoxanthine incorporation; PMID 29941635)
UCT943 (pIC50 6.9; plasmodium falciparum; Parasite early stage (I-III) gametocyte assay using luciferase reporter line; PMID 29941635)
UCT943 (pIC50 8.4; plasmodium falciparum v1/s; [3H]-hypoxanthine incorporation; PMID 29941635)
UCT943 (pIC50 8.2; plasmodium falciparum dd2; [3H]-hypoxanthine incorporation; PMID 29941635)
UCT943 (pIC50 9.0; plasmodium berghei; Luciferase bioluminescence assay to measure sporozoite invasion (prophylactic activity); PMID 29941635)
UCT943 (pIC50 8.4; plasmodium falciparum hb3; [3H]-hypoxanthine incorporation; PMID 29941635)
UCT943 (pIC50 7.1; plasmodium falciparum; Reports on the functional viability of male and female mature stage V gametocytes; PMID 29941635)
UCT943 (pIC50 7.0; plasmodium falciparum; PMID 29941635)
UCT943 (pIC50 8.3; plasmodium falciparum k1; [3H]-hypoxanthine incorporation; PMID 29941635)
UCT943 (pIC50 8.0; plasmodium cynomolgi; P. cynomolgi assay to assess inhibition of liver stage development (prophylactic activity); PMID 29941635)
UCT943 (pIC50 7.2; plasmodium falciparum; Parasite late stage (IV-V) gametocyte assay using luciferase reporter line; PMID 29941635)
compound 55 [PMID: 29889526] (pIC50 7.0; plasmodium falciparum k1; Parasite lactate dehydrogenase (pLDH ) assay; PMID 29889526)
compound 55 [PMID: 29889526] (pIC50 7.2; plasmodium falciparum nf54; Parasite lactate dehydrogenase (pLDH ) assay; PMID 29889526)